Organism: Homo sapiens

Regulation collected from pathway and interaction resources:
- Binding partners, no direction known: AGTRAP [HuRI, IntAct; PMID 21516116, 25416956, 31515488]; AKIRIN2 [HINT, HPRD, HuRI, IntAct, SPIKE; PMID 33961781, 16189514, 31515488, 32296183]; ARL6IP1 [HuRI, IntAct; PMID 25416956, 32296183]; ARL8A [HINT, HuRI, IntAct; PMID 33961781, 32296183]; ATPAF2 [HINT, HuRI, IntAct; PMID 25910212, 33961781, 25416956, 32296183]; CCDC102B [HuRI, IntAct; PMID 25416956, 32296183]; CD4 [HPRD, Lit-BM-17, SPIKE; PMID 11113139, 16189514]; CRYAA [HuRI, IntAct; PMID 25416956, 31515488, 32296183]; CTPS2 [HPRD, IntAct, SPIKE; PMID 16189514, 25416956]; CUTC [HPRD, HuRI, IntAct, SPIKE; PMID 16189514, 25416956, 31515488, 32296183]; DTX2 [HuRI, IntAct; PMID 21516116, 25416956, 32296183]; DTX3L [HuRI, IntAct; PMID 25416956, 32296183]; EFHC2 [HuRI, IntAct; PMID 25416956, 32296183]; FAM114A1 [HuRI, IntAct; PMID 25416956, 31515488, 32296183]; GGA2 [HPRD, HuRI, IntAct, SPIKE; PMID 16189514, 32296183]; IKZF3 [HuRI, IntAct; PMID 25416956, 32296183]; INCA1 [HuRI, IntAct; PMID 25416956, 32296183]; MID2 [HuRI, IntAct; PMID 25416956, 32296183]; MTMR9 [HPRD, SPIKE; PMID 16189514]; PRPS1 [HPRD, HuRI, IntAct, SPIKE; PMID 16189514, 25416956, 31515488, 32296183]; RABAC1 [HPRD, HuRI, IntAct, SPIKE; PMID 16189514, 25416956, 32296183]; REEP6 [HuRI, IntAct; PMID 25416956, 31515488]; RTN4 [HPRD, SPIKE; PMID 16189514]; S100B [HuRI, IntAct; PMID 25416956, 31515488, 32296183]; SPRED2 [HuRI, IntAct; PMID 25416956, 31515488, 32296183]; TFG [HuRI, IntAct; PMID 25416956, 32296183]; TRAF1 [HuRI, IntAct; PMID 25416956, 32296183]; TRAF2 [HPRD, HuRI, IntAct, SPIKE; PMID 16189514, 25416956, 31515488, 32296183, 16713569]; TRIM54 [HuRI, IntAct; PMID 25416956, 32296183]; TRIM9 [HuRI, IntAct; PMID 25416956, 32296183]
- Binding partners, no direction known: ZNF263 [HPRD, SPIKE; PMID 16189514]

Intercellular roles and location: intracellular

Target: SPG21
Identifier: Q9NZD8
Protein name: Maspardin